Organism: Homo sapiens

Regulation collected from pathway and interaction resources:
E2F4 (Transcription factor E2F4) regulates transcription of [this gene product] [HTRIdb; PMID 17531812]
Binding partners, no direction known: BYSL [HuRI, InnateDB, IntAct; PMID 25416956, 31515488, 32296183]; CBX8 [HuRI, IntAct; PMID 25416956, 32296183]; CRK [DOMINO, SPIKE; PMID 17474147]; CTNNBIP1 [HINT, IntAct, SPIKE; PMID 17353931, 33961781, 17145710]; ENKD1 [HINT, HuRI, IntAct; PMID 33961781, 21516116, 25416956, 32296183]; FAM161A [HINT, IntAct; PMID 33961781, 25416956]; NCK1 [DOMINO, SPIKE; PMID 17474147]; PRPF31 [HINT, IntAct; PMID 25910212, 25416956]; RNF8 [HuRI, IntAct; PMID 21516116, 25416956, 32296183]; RPL9P7 [HuRI, IntAct; PMID 25416956, 32296183]; SDCBP [HuRI, IntAct; PMID 25416956, 31515488, 32296183]; ZNF587 [HuRI, IntAct; PMID 25416956, 32296183]; ZNF785 [HINT, HuRI, IntAct; PMID 33961781, 32296183]

Intercellular roles and location: intracellular

Target: PNMA2
Identifier: Q9UL42
Protein name: Paraneoplastic antigen Ma2